Target: SMARCD3
Organism: Homo sapiens
Identifier: Q6STE5
Protein name: SWI/SNF-related matrix-associated actin-dependent regulator of chromatin subfamily D member 3

Regulation collected from pathway and interaction resources:
MAPK14 (Mitogen-activated protein kinase 14) activates SMARCD3 [SIGNOR; PMID 21902831]
MYOD1 (Myoblast determination protein 1) activates SMARCD3 [SIGNOR; PMID 15870273]
PRKCZ (Protein kinase C zeta type) acts on SMARCD3 [PhosphoSite, iPTMnet; PMID 23219531]
TLX1 (T-cell leukemia homeobox protein 1) acts on SMARCD3 [SPIKE; PMID 15384172]
Signalling regulators without a cited paper, each acts on SMARCD3: PRKCI [iPTMnet]
Signalling regulators without a cited paper, each activates SMARCD3: STK11, TP63 [Wang]
SMAD2 (SMAD family member 2) induces transcription of SMARCD3 [ExTRI, NTNU.Curated; PMID 23110084]
TP63 (Tumor protein 63) induces transcription of SMARCD3 [TRRUST, DoRothEA confidence D; PMID 15988020]
hsa-miR-182-5p targets the mRNA of SMARCD3 [miRTarBase; PMID 23249749]
Phosphorylation at Ser247 by PRKCZ [PhosphoSite]
Binding partners, no direction known: PPARG [HPRD, InnateDB, Lit-BM-17, SPIKE; PMID 14701856, 17145710]; SMARCC2 [HINT, SPIKE; PMID 33961781, 35271311, 16713569]

Intercellular roles and location: intracellular